CellML model, repository ModelEngineering/ExplorerSB: A computational model on the modulation of mitogen-activated protein kinase (MAPK) and Akt pathways in heregulin-induced ErbB signalling

Publication: PMID 12691603

This version of the model has been checked in COR and OpenCell and it runs to replicate the published results. The units have been checked and they are consistent.
ABSTRACT: ErbB tyrosine kinase receptors mediate mitogenic signal cascade by binding a variety of ligands and recruiting the different cassettes of adaptor proteins. In the present study, we examined heregulin (HRG)-induced signal transduction of ErbB4 receptor and found that the phosphatidylinositol 3'-kinase (PI3K)-Akt pathway negatively regulated the extracellular signal-regulated kinase (ERK) cascade by phosphorylating Raf-1 on Ser(259). As the time-course kinetics of Akt and ERK activities seemed to be transient and complex, we constructed a mathematical simulation model for HRG-induced ErbB4 receptor signalling to explain the dynamics of the regulation mechanism in this signal transduction cascade. The model reflected well the experimental results observed in HRG-induced ErbB4 cells and in other modes of growth hormone-induced cell signalling that involve Raf-Akt cross-talk. The model suggested that HRG signalling is regulated by protein phosphatase 2A as well as Raf-Akt cross-talk, and protein phosphatase 2A modulates the kinase activity in both the PI3K-Akt and MAPK (mitogen-activated protein kinase) pathways.
The original paper reference is cited below:
A computational model on the modulation of mitogen-activated protein kinase (MAPK) and Akt pathways in heregulin-induced ErbB signalling, Mariko Hatakeyama, Shuhei Kimura, Takashi Naka, Takuji Kawasaki, Noriko Yumoto, Mio Ichikawa, Jae-Hoon Kim, Kazuki Saito, Mihoro Saeki, Mikako Shirouzu, Shigeyuki Yokoyama, and Akihiko Konagaya, 2003, The Biochemical Journal, 373, 451-463. PubMed ID: 12691603

Component PI3K
  values: kf1 = 0.0012 second order rate constant, kb1 = 0.00076 first order rate constant, kf2 = 0.01 second order rate constant, kb2 = 0.1 first order rate constant, kf3 = 1 first order rate constant, kb3 = 0.01 first order rate constant, kf34 = 0.001 first order rate constant, kb34 = 0 first order rate constant, V4 = 62.5 flux, k4 = 50 nm, kf5 = 0.1 second order rate constant, kb5 = 1 first order rate constant, kf6 = 20 first order rate constant, kb6 = 5 first order rate constant, kf7 = 60 first order rate constant, kb7 = 546 first order rate constant, kf8 = 2040 first order rate constant, kb8 = 15700 second order rate constant, kf9 = 40.8 first order rate constant, kb9 = 0 second order rate constant, V10 = 0.0154 flux, k10 = 340 nm, kf23 = 0.1 second order rate constant, kb23 = 2 first order rate constant, kf24 = 9.85 first order rate constant, kb24 = 0.0985 first order rate constant, kf25 = 45.8 first order rate constant, kb25 = 0.047 second order rate constant, V26 = 2620 flux, k26 = 3680 nm, R = 80 nm, Shc = 1000 nm, PI3K = 10 nm, HRG = 10 nm, R_HRG = 0 nm, R_HRG2 = 0 nm, Internalisation = 0 nm, RP = 0 nm, R_Shc = 0 nm, R_ShP = 0 nm, ShP = 0 nm, R_ShGS = 0 nm, ShGS = 0 nm, GS = 10 nm, R_PI3K = 0 nm, R_PI3Kstar = 0 nm, PI3Kstar = 0 nm, two = 2
  d(R)/dtime = (-kf1) * R * HRG + kb1 * R_HRG
  d(HRG)/dtime = (-kf1) * R * HRG + kb1 * R_HRG
  d(R_HRG)/dtime = kf1 * R * HRG - kb1 * R_HRG - two * (kf2 * R_HRG * R_HRG - kb2 * R_HRG2)
  d(R_HRG2)/dtime = kf2 * R_HRG * R_HRG - kb2 * R_HRG2 - (kf3 * R_HRG2 - kb3 * RP) + V4 * RP / (k4 + RP)
  d(RP)/dtime = kf3 * R_HRG2 - kb3 * RP - V4 * RP / (k4 + RP) - (kf5 * RP * Shc - kb5 * R_Shc) + kf8 * R_ShP - kb8 * ShGS * RP - (kf23 * RP * PI3K - kb23 * R_PI3K) + kf25 * R_PI3Kstar - kb25 * RP * PI3Kstar - (kf34 * RP - kb34 * Internalisation)
  d(Internalisation)/dtime = kf34 * RP - kb34 * Internalisation
  d(R_Shc)/dtime = kf5 * RP * Shc - kb5 * R_Shc - (kf6 * R_Shc - kb6 * R_ShP)
  d(Shc)/dtime = -(kf5 * RP * Shc - kb5 * R_Shc) + V10 * ShP / (k10 + ShP)
  d(R_ShP)/dtime = kf6 * R_Shc - kb6 * R_ShP - (kf7 * R_ShP - kb7 * R_ShGS)
  d(GS)/dtime = -(kf7 * R_ShP - kb7 * R_ShGS) + kf9 * ShGS - kb9 * GS * ShP
  d(ShP)/dtime = kf9 * ShGS - kb9 * GS * ShP - V10 * ShP / (k10 + ShP)
  d(R_ShGS)/dtime = kf7 * R_ShP - kb7 * R_ShGS - (kf8 * R_ShP - kb8 * ShGS * RP)
  d(ShGS)/dtime = kf8 * R_ShP - kb8 * ShGS * RP - (kf9 * ShGS - kb9 * GS * ShP)
  d(R_PI3K)/dtime = kf23 * RP * PI3K - kb23 * R_PI3K - (kf24 * R_PI3K - kb24 * R_PI3Kstar)
  d(PI3K)/dtime = -(kf23 * RP * PI3K - kb23 * R_PI3K) + V26 * PI3Kstar / (k26 + PI3Kstar)
  d(R_PI3Kstar)/dtime = kf24 * R_PI3K - kb24 * R_PI3Kstar - (kf25 * R_PI3Kstar - kb25 * RP * PI3Kstar)
  d(PI3Kstar)/dtime = kf25 * R_PI3Kstar - kb25 * RP * PI3Kstar - V26 * PI3Kstar / (k26 + PI3Kstar)
Component RasGDPtoRasGTP
  values: RasGTP = 0 nm, kf11 = 0.222 first order rate constant, k11 = 0.181 nm, V12 = 0.289 flux, k12 = 0.0571 nm, RasGDP = 120 nm
  d(RasGDP)/dtime = -kf11 * ShGS * RasGDP / (k11 + RasGDP) + V12 * RasGTP / (k12 + RasGTP)
  d(RasGTP)/dtime = kf11 * ShGS * RasGDP / (k11 + RasGDP) - V12 * RasGTP / (k12 + RasGTP)
Component RAF
  values: RAF_star = 100 nm, kf13 = 1.53 first order rate constant, k13 = 11.7 nm, kf14 = 0.00673 first order rate constant, k14 = 8.07 nm, E = 7 nm, RAF = 0 nm
  d(RAF)/dtime = kf14 * (Akt_PIPP + E) * RAF_star / (k14 + RAF_star) - kf13 * RasGTP * RAF / (k13 + RAF)
  d(RAF_star)/dtime = -kf14 * (Akt_PIPP + E) * RAF_star / (k14 + RAF_star) + kf13 * RasGTP * RAF / (k13 + RAF)
Component Akt
  values: Akt_PIPP = 0 nm, kf27 = 16.9 first order rate constant, k27 = 39.1 nm, V28 = 17000 flux, k28 = 9.02 nm, kf29 = 507 second order rate constant, kb29 = 234 first order rate constant, V30 = 20000 flux, k30 = 80000 nm, kf31 = 0.107 first order rate constant, k31 = 4.35 nm, V32 = 20000 flux, k32 = 80000 nm, kf33 = 0.211 first order rate constant, k33 = 12 nm, k16 = 2200 nm, k18 = 60 nm, P = 800 nm, PIP3 = 0 nm, Akt = 10 nm, Akt_PIP3 = 0 nm, Akt_PIP = 0 nm, PP2A = 11.4 nm, one = 1
  d(P)/dtime = V28 * PIP3 / (k28 + PIP3) - kf27 * PI3Kstar * P / (k27 + P)
  d(PIP3)/dtime = -V28 * PIP3 / (k28 + PIP3) + kf27 * PI3Kstar * P / (k27 + P) - (kf29 * PIP3 * Akt - kb29 * Akt_PIP3)
  d(Akt)/dtime = -(kf29 * PIP3 * Akt - kb29 * Akt_PIP3)
  d(Akt_PIP3)/dtime = kf29 * PIP3 * Akt - kb29 * Akt_PIP3 - V30 * Akt_PIP3 / (k30 * (one + Akt_PIP / k32) + Akt_PIP3) + kf31 * PP2A * Akt_PIP / (k31 * (one + MEKP / k16 + MEKPP / k18 + Akt_PIPP / k33) + Akt_PIP)
  d(Akt_PIP)/dtime = V30 * Akt_PIP3 / (k30 * (one + Akt_PIP / k32) + Akt_PIP3) - kf31 * PP2A * Akt_PIP / (k31 * (one + MEKP / k16 + MEKPP / k18 + Akt_PIPP / k33) + Akt_PIP) - V32 * Akt_PIP / (k32 * (one + Akt_PIP3 / k30) + Akt_PIP) + kf33 * PP2A * Akt_PIPP / (k33 * (one + MEKP / k16 + MEKPP / k18 + Akt_PIP / k31) + Akt_PIPP)
  d(Akt_PIPP)/dtime = V32 * Akt_PIP / (k32 * (one + Akt_PIP3 / k30) + Akt_PIP) - kf33 * PP2A * Akt_PIPP / (k33 * (one + MEKP / k16 + MEKPP / k18 + Akt_PIP / k31) + Akt_PIPP)
Component MEK
  values: MEKPP = 0 nm, PP2A = 11.4 nm, MEKP = 0 nm, MEK = 120 nm, kf15 = 3.5 first order rate constant, k15 = 317 nm, kf16 = 0.058 first order rate constant, k16 = 2200 nm, kf17 = 2.9 first order rate constant, k17 = 317 nm, kf18 = 0.058 first order rate constant, k18 = 60 nm, k31 = 4.35 nm, k33 = 12 nm, one = 1
  d(MEK)/dtime = -kf15 * RAF_star * MEK / (k15 * (one + MEKP / k17) + MEK) + kf16 * PP2A * MEKP / (k16 * (one + MEKPP / k18 + Akt_PIP / k31 + Akt_PIPP / k33) + MEKP)
  d(MEKP)/dtime = kf15 * RAF_star * MEK / (k15 * (one + MEKP / k17) + MEK) - kf16 * PP2A * MEKP / (k16 * (one + MEKPP / k18 + Akt_PIP / k31 + Akt_PIPP / k33) + MEKP) - kf17 * RAF_star * MEKP / (k17 * (one + MEK / k15) + MEKP) + kf18 * PP2A * MEKPP / (k18 * (one + MEKP / k16 + Akt_PIP / k31 + Akt_PIPP / k33) + MEKPP)
  d(MEKPP)/dtime = kf17 * RAF_star * MEKP / (k17 * (one + MEK / k15) + MEKP) - kf18 * PP2A * MEKPP / (k18 * (one + MEKP / k16 + Akt_PIP / k31 + Akt_PIPP / k33) + MEKPP)
Component ERK
  values: MKP3 = 2.4 nm, ERK = 1000 nm, ERKP = 0 nm, ERKPP = 0 nm, kf19 = 9.5 first order rate constant, k19 = 146000 nm, kf20 = 0.3 first order rate constant, k20 = 160 nm, kf21 = 16 first order rate constant, k21 = 146000 nm, kf22 = 0.27 first order rate constant, k22 = 60 nm, one = 1
  d(ERK)/dtime = -kf19 * MEKPP * ERK / (k19 * (one + ERKP / k21) + ERK) + kf20 * MKP3 * ERKP / (k20 * (one + ERKPP / k22) + ERKP)
  d(ERKPP)/dtime = kf21 * MEKPP * ERKP / (k21 * (one + ERK / k19) + ERKP) - kf22 * MKP3 * ERKPP / (k22 * (one + ERKP / k20) + ERKPP)
  d(ERKP)/dtime = kf19 * MEKPP * ERK / (k19 * (one + ERKP / k21) + ERK) - kf20 * MKP3 * ERKP / (k20 * (one + ERKPP / k22) + ERKP) - kf21 * MEKPP * ERKP / (k21 * (one + ERK / k19) + ERKP) + kf22 * MKP3 * ERKPP / (k22 * (one + ERKP / k20) + ERKPP)